Target: PRR20B
Organism: Homo sapiens
Identifier: P86481
Protein name: Proline-rich protein 20B

Regulation collected from pathway and interaction resources:
1. FOXP3 (Forkhead box protein P3) regulates transcription of PRR20B [HTRIdb; PMID 20554955]

Intercellular roles and location: intracellular